Regulator: MBIP (MAP3K12 binding inhibitory protein 1)
Species: Homo sapiens
Database: CollecTRI2
Regulator class: other regulator or complex
Content: signed links from curated resources and from text mining of abstracts (ExTRI2); counts in brackets are statements of an increase or a decrease

Activated targets (4):
- MMP1 (matrix metallopeptidase 1): GOA; PMID 32963352
- MMP7 (matrix metallopeptidase 7): GOA; PMID 32963352
- MMP9 (matrix metallopeptidase 9): GOA; PMID 32963352
- MMP13 (matrix metallopeptidase 13): GOA; PMID 32963352
